DUMP biosynthesis in Leptospira borgpetersenii serovar Hardjo-bovis (strain L550)

Class: Pyrimidine metabolism

Sub-pathway: dUMP from dCTP
Step 1 of 1: dCTP deaminase, dUMP-forming, gene dcd (LBL_3016), UniProt Q04X69, EC 3.5.4.30
  dCTP + 2 H2O = dUMP + NH4(+) + diphosphate [RHEA:19205]
  Evidence for the pathway: by sequence model

Sub-pathway: dUMP from dCTP (dUTP route)
Step 2 of 2: Deoxyuridine 5'-triphosphate nucleotidohydrolase, gene dut (LBL_2228), UniProt Q04Z61, EC 3.6.1.23
  dUTP + H2O = dUMP + diphosphate + H(+) [RHEA:10248]
  Cofactors: Mg(2+)
  Function: This enzyme is involved in nucleotide metabolism: it produces dUMP, the immediate precursor of thymidine nucleotides and it decreases the intracellular concentration of dUTP so that uracil cannot be incorporated into DNA.
  Evidence for the pathway: by sequence model
